Pathway figure: Protein C activation by the thrombin-thrombomodulin complex and the cytoprotective function of Activated Protein C (APC) in ischemic heart disease and heart failure
Paper: The Cardioprotective Signaling Activity of Activated Protein C in Heart Failure and Ischemic Heart Diseases. Di Ren, et al. Int J Mol Sci. 2019 Apr;20(7):1762. PMC6479968, F1
Text mining of the figure suggests these Homo sapiens genes: PC, APC, RAC1

Caption: The protein C activation by the thrombin-thrombomodulin complex and the cytoprotective function of Activated Protein C (APC) in ischemic heart disease and heart failure. The Endothelial Protein C Receptor (EPCR)-dependent cleavage of Protease-Activated Receptor 1 (PAR1) by APC initiates β-arrestin-2 biased signaling that results in the activation of Rac1 GTPase, Akt, and AMPK by the Ca2+/calmodulin-dependent protein kinase-kinase β (CaMKKβ) pathway. The PAR1-biased signaling also inhibits the activation/nuclear translocation of NF-κB and mTORC1 signaling network. E1, E2… represent EGF-like domains. See the text for more details. The figure was prepared by software provided by Biorender.com.
